MNXR152927: O3-Acetyl-L-serine acetate-lyase (adding hydrogen sulfide)

Reaction: thiosulfate + O-acetyl-L-serine + Thioredoxin = acetate + sulfite + thioredoxin disulfide + L-cysteine
Not balanced or not checked.
Compounds:
- thiosulfate (MNXM1094289; chebi:33542), HO3S2, charge -1, SMILES [H]SS(=O)(=O)[O-]
- O-acetyl-L-serine (MNXM418; chebi:58340), C5H9NO4, charge 0, SMILES CC(=O)OC[C@H]([NH3+])C(=O)[O-]
- Thioredoxin (MNXM741334; keggC:C00342), C10H14N4O4S2*4, charge 0, SMILES [*]N[C@@H](CS)C(=O)N[C@@H]([*])C(=O)N[C@@H]([*])C(=O)N[C@@H](CS)C([*])=O
- acetate (MNXM26; chebi:30089), C2H3O2, charge -1, SMILES CC(=O)[O-]
- sulfite (MNXM726339; chebi:17359), O3S, charge -2, SMILES O=S([O-])[O-]
- thioredoxin disulfide (MNXM729076; chebi:18191), C6H8N2O2S2*4, charge 0, SMILES [*]N[C@@H](CSSC[C@H](N[*])C([*])=O)C([*])=O
- L-cysteine (MNXM738068; chebi:35235), C3H7NO2S, charge 0, SMILES [NH3+][C@@H](CS)C(=O)[O-]
EC numbers: 2.5.1.47 (cysteine synthase); 2.5.1.49 (O-acetylhomoserine aminocarboxypropyltransferase); 4.2.99.8 (Transferred entry: 2.5.1.47)

The same reaction in each source database:
- BiGG ACSERHS (O3-Acetyl-L-serine acetate-lyase (adding hydrogen sulfide)): Acetate + L-Cysteine + Sulfite + Oxidized thioredoxin = O-Acetyl-L-serine + Reduced thioredoxin + Thiosulfate
- BiGG AHSERL4 (Cysteine synthase Thiosulfate): Acetate + L-Cysteine + H+ + Sulfite + Oxidized thioredoxin = O-Acetyl-L-serine + Reduced thioredoxin + Thiosulfate
- BiGG CYSS_trdrd (Cysteine synthase, thioredoxin): Acetate + L-Cysteine + H+ + Sulfite + Oxidized thioredoxin = O-Acetyl-L-serine + Reduced thioredoxin + Thiosulfate
